moexipril
Gallus gallus, Comparative Toxicogenomics Database, MeSH C058302

Effects on cell and tissue processes:
- moexipril inhibits the reaction [Staurosporine results in increased apoptotic process], in Telencephalon, Neurons, Cells, Cultured (PMID 10408248)
- moexipril inhibits the reaction [Ferric Compounds results in increased cell death], in Telencephalon, Neurons, Cells, Cultured (PMID 10408248)
- moexipril inhibits the reaction [Ferrous Compounds results in increased cell death], in Telencephalon, Neurons, Cells, Cultured (PMID 10408248)
- moexipril inhibits the reaction [Ferric Compounds results in increased response to oxidative stress], in Telencephalon, Neurons, Cells, Cultured (PMID 10408248)
- moexipril inhibits the reaction [Ferrous Compounds results in increased response to oxidative stress], in Telencephalon, Neurons, Cells, Cultured (PMID 10408248)
- moexipril inhibits the reaction [Staurosporine results in increased response to oxidative stress], in Telencephalon, Neurons, Cells, Cultured (PMID 10408248)
